iECSF_1327: Anaplerotic Reactions
Organism: Escherichia coli SE15
8 reactions and 10 genes.

- Isocitrate → Glyoxylate + Succinate in the cytosol. Isocitrate lyase (EC 4.1.3.1), encoded by ECSF_3865.
- Acetyl-CoA + Glyoxylate + H2O → Coenzyme A + H+ + L-Malate in the cytosol. Malate synthase (EC 2.3.3.9), encoded by ECSF_3864 or ECSF_2799.
- L-Malate + Nicotinamide adenine dinucleotide → CO2 + Nicotinamide adenine dinucleotide - reduced + Pyruvate in the cytosol. Malic enzyme (NAD) (EC 1.1.1.38, 1.1.1.39), encoded by ECSF_1394.
- L-Malate + Nicotinamide adenine dinucleotide phosphate → CO2 + Nicotinamide adenine dinucleotide phosphate - reduced + Pyruvate in the cytosol. Malic enzyme (NADP) (EC 1.1.1.40), encoded by ECSF_2315.
- H2O + Diphosphate → H+ + 2 Phosphate in the cytosol. Inorganic diphosphatase (EC 3.6.1.1), encoded by ECSF_2540 or ECSF_4116 or ECSF_2343.
- H2O + Inorganic triphosphate → H+ + Phosphate + Diphosphate in the cytosol. Inorganic triphosphatase (EC 3.6.1.25), encoded by ECSF_2343 or ECSF_2540.
- CO2 + H2O + Phosphoenolpyruvate → H+ + Oxaloacetate + Phosphate in the cytosol. Phosphoenolpyruvate carboxylase (EC 4.1.1.31), encoded by ECSF_3817.
- ATP + Oxaloacetate → ADP + CO2 + Phosphoenolpyruvate in the cytosol. Phosphoenolpyruvate carboxykinase (EC 4.1.1.49), encoded by ECSF_3225.

Genes: ECSF_3865, ECSF_3864, ECSF_2799, ECSF_1394, ECSF_2315, ECSF_2540, ECSF_4116, ECSF_2343, ECSF_3817, ECSF_3225